A KEGG ortholog group

## Functional classification
- KEGG Orthology (KO) > Brite Hierarchies > Protein families: genetic information processing > Translation factors
- Translation factors > Prokaryotic type > Initiation factors

Name of this ortholog: translation initiation factor IF-1
KEGG ortholog K02518
Symbol: infA

## Genes in model organisms
- Arabidopsis thaliana (thale cress): AT4G11175
- Escherichia coli K-12 MG1655: infA
- Bacillus subtilis subsp. subtilis 168: infA
- Oryza sativa japonica (Japanese rice): infA
- Mycobacterium tuberculosis H37Rv: infA
- Pseudomonas aeruginosa PAO1: infA
- Synechocystis sp. PCC 6803: infA

## Cross-references
- COG: COG0361
- GO: 0003743

## References
- Simonetti A et al. A structural view of translation initiation in bacteria. Cell Mol Life Sci 66:423-36 (2009) PMID:19011758
- Pon CL et al. Structure--function relationships in Escherichia coli initiation factors. II. Elucidation of the primary structure of initiation factor IF-1. FEBS Lett 101:157-60 (1979) PMID:376343
